L-threonyl-5'-AMP + holo-[peptidyl-carrier protein] = L-threonyl-[peptidyl-carrier protein] + AMP
Rhea reaction RHEA:61692

Left side:
- L-threonyl-5'-AMP [L-threonyl-AMP(1−)]: CHEBI:64847; formula C14H20N6O9P, charge -1; SMILES C[C@@H](O)[C@H](N)C(=O)OP(=O)([O-])OC[C@H]1O[C@@H](n2cnc3c(N)ncnc32)[C@H](O)[C@@H]1O
- holo-[peptidyl-carrier protein]: GENERIC:11480; reactive part O-(pantetheine-4'-phosphoryl)-L-serine residue (CHEBI:64479)
Right side:
- L-threonyl-[peptidyl-carrier protein]: GENERIC:15908; reactive part O-[S-(L-threonyl)pantetheine-4'-phosphoryl]-L-serine residue (CHEBI:144927)
- AMP [adenosine 5'-monophosphate(2−)]: CHEBI:456215; formula C10H12N5O7P, charge -2; SMILES Nc1ncnc2c1ncn2[C@@H]1O[C@H](COP(=O)([O-])[O-])[C@@H](O)[C@H]1O
Reaction SMILES (left to right): C[C@@H](O)[C@H](N)C(=O)OP(=O)([O-])OC[C@H]1O[C@@H](N2C=NC3=C2N=CN=C3N)[C@H](O)[C@@H]1O.*N[C@@H](COP(=O)([O-])OCC(C)(C)[C@@H](O)C(=O)NCCC(=O)NCCS)C(*)=O>>*N[C@@H](COP(=O)([O-])OCC(C)(C)[C@@H](O)C(=O)NCCC(=O)NCCSC(=O)[C@@H]([NH3+])[C@@H](C)O)C(*)=O.NC1=NC=NC2=C1N=CN2[C@@H]1O[C@H](COP(=O)([O-])[O-])[C@@H](O)[C@H]1O
Status: approved, chemically balanced.
Cross-references: MetaCyc RXN-19435; MetaCyc RXN-19452; MetaCyc RXN-19454; KEGG R12773
Comment: RHEA:61692 part of RHEA:61688

Enzymes curated in Swiss-Prot (1 proteins, 1 organisms):
- Pseudomonas entomophila (strain DSM 28517 / CCUG 61470 / CECT 7985 / L48): pmsD, Pseudomonine synthase PmsD (Q1IAL0; physiological direction left-to-right; experimental; PMID:18710233)

Literature: PMID:16002467, PMID:18710233
